7 reactions in ModelSEED biochemistry, ordered through shared intermediates.

1. NADPH + O2 + H+ + (E)-Cinnamate => H2O + NADP + trans-2-Hydroxycinnamate
  trans-Cinnamate,NADPH:oxygen oxidoreductase (2-hydroxylating), rxn01612; EC 1.14.13.14
2. UDP-glucose + trans-2-Hydroxycinnamate => UDP + H+ + beta-D-Glucosyl-2-coumarate
  UDPglucose:trans-2-hydroxycinnamate O-beta-D-glucosyltransferase, rxn02634; EC 2.4.1.114; dG'0 -18.4 +/- 0.5 kcal/mol (eQuilibrator)
3. beta-D-Glucosyl-2-coumarate <=> beta-D-Glucosyl-2-coumarinate
  R04686, rxn03203; EC 5.2.1.-; dG'0 0.0 +/- 0.0 kcal/mol (eQuilibrator)
4. H2O + Rattex => H+ + 2-Coumarinate
  R04999, rxn03403
5. D-Glucose + 2-Coumarinate => H2O + beta-D-Glucosyl-2-coumarinate
  beta-D-Glucosyl-2-coumarinate glucohydrolase, rxn03402; EC 3.2.1.21; dG'0 -13.8 +/- 0.4 kcal/mol (eQuilibrator)
6. beta-D-Glucose + 2-Coumarinate => H2O + beta-D-Glucosyl-2-coumarinate
  beta-D-Glucosyl-2-coumarinate glucohydrolase, rxn15505; EC 3.2.1.21; dG'0 -13.9 +/- 0.4 kcal/mol (eQuilibrator)
7. trans-2-Hydroxycinnamate + UDP-GLUCOSE => UDP + H+ + beta-D-Glucosyl-2-coumarate
  2-coumarate O-beta-glucosyltransferase, rxn17499; EC 2.4.1.114; dG'0 -19.1 +/- 0.4 kcal/mol (eQuilibrator)

These steps belong to the MetaCyc pathway coumarin biosynthesis (via 2-coumarate).
Classes: Coumarin Biosynthesis; Phenylpropanoid Derivative Biosynthesis; Secondary Metabolite Biosynthesis